Organism: Mus musculus

Receptors in cell-cell communication lists:
Il20ra (Interleukin-20 receptor subunit alpha): listed by Baccin 2020, Cain 2020, CellTalkDB, ConnectomeDB2025, NicheNet v1, Skelly 2018, Yuzwa 2016; inferred from the human pair; Interleukin; secreted ligand; curators' verdict: not expressed; PMID 12974481, 11564763, 11706020, 12351624, 20061404
Il20rb: listed by Baccin 2020, Cain 2020, CellTalkDB, ConnectomeDB2025, NicheNet v1, Skelly 2018, Yuzwa 2016; inferred from the human pair; Interleukin; secreted ligand; curators' verdict: not expressed; PMID 12974481, 11564763, 11706020, 12351624, 20061404
Il22ra1 (Interleukin-22 receptor subunit alpha-1): listed by Baccin 2020, Cain 2020, CellTalkDB, ConnectomeDB2025, NicheNet v1, Skelly 2018, Yuzwa 2016; inferred from the human pair; Interleukin; secreted ligand; curators' verdict: not expressed; PMID 12974481, 11564763, 11706020, 12351624
Il10rb (Interleukin-10 receptor subunit beta): listed by ConnectomeDB2025, LIANA mouse consensus; inferred from the human pair; PMID 20061404
Il20ra+Il20rb: listed by CellChatDB v2, LIANA mouse consensus; IL10 signalling; secreted signaling; KEGG: mmu04060
Notch2 (Neurogenic locus notch homolog protein 2): listed by LIANA mouse consensus, NicheNet v1; predicted
Ccr5 (C-C chemokine receptor type 5): listed by NicheNet v1; predicted
Esr2 (Estrogen receptor beta): listed by NicheNet v1; predicted
Hmmr (Hyaluronan mediated motility receptor): listed by NicheNet v1; predicted
Il20rb+Il22ra1: listed by LIANA mouse consensus
Il22ra1+Il20rb: listed by CellChatDB v2; IL10 signalling; secreted signaling; KEGG: mmu04060
Rarg (Retinoic acid receptor gamma): listed by NicheNet v1; predicted

Ligand: Il24
Protein name: Interleukin-24